L-arginine degradation II (AST pathway)

5 reactions in ModelSEED biochemistry, ordered through shared intermediates.

1. succinyl-CoA:L-arginine N2-succinyltransferase (rxn00601): L-Arginine + Succinyl-CoA => CoA + H+ + N2-Succinyl-L-arginine. EC 2.3.1.109
2. N2-succinyl-L-arginine iminohydrolase (decarboxylating) (rxn02927): 2 H2O + 2 H+ + N2-Succinyl-L-arginine => CO2 + 2 NH3 + N2-Succinyl-L-ornithine. EC 2.6.1.69, 3.5.3.23
3. N2-succinyl-L-ornithine:2-oxoglutarate 5-aminotransferase (rxn02944): 2-Oxoglutarate + N2-Succinyl-L-ornithine <=> L-Glutamate + N-Succinyl-L-glutamate 5-semialdehyde. EC 2.6.1.13, 2.6.1.81; dG'0 -0.5 +/- 0.5 kcal/mol (eQuilibrator)
4. N-succinyl-L-glutamate 5-semialdehyde:NAD+ oxidoreductase (rxn03422): H2O + NAD + N-Succinyl-L-glutamate 5-semialdehyde => NADH + 2 H+ + N-Succinyl-L-glutamate. EC 1.2.1.-, 1.2.1.71; dG'0 -9.3 +/- 0.4 kcal/mol (eQuilibrator)
5. N-succinyl-L-glutamate amidohydrolase (rxn00291): H2O + N-Succinyl-L-glutamate <=> L-Glutamate + Succinate. EC 3.5.1.96

Classes: L-arginine Degradation; Proteinogenic Amino Acid Degradation; Amino Acid Degradation; Degradation/Utilization/Assimilation